Organism: Lactobacillus reuteri JCM 1112
Source: RegPrecise 3
Regulator type: RNA regulatory element
Size: 1 genes in 1 operons
Method: comparative genomics reconstruction; positions are relative to the first gene's start codon

Regulated operons:
Operon leuS
  Element: TAAATATTTGATCGT... at -270 (score 104.2)
  leuS (LAR_1228): Leucyl-tRNA synthetase (EC 6.1.1.4)

Regulon: T-box(Leu) regulon
Biological process: Amino acid metabolism
Effector: Leu-tRNA
Regulator family: RF00230
Regulog: T-box(Leu) - Lactobacillaceae
